Tricarboxylic acid cycle in Halobacterium salinarum (strain ATCC 29341 / DSM 671 / R1)

Class: Carbohydrate metabolism

Sub-pathway: succinate from succinyl-CoA (ligase route)
Step 1 of 1: Succinate--CoA ligase [ADP-forming] subunit beta, gene sucC (OE_3195F), UniProt B0R5U5, EC 6.2.1.5
  succinyl-CoA + ADP + phosphate => succinate + ATP + CoA [RHEA:17661]
  succinyl-CoA + GDP + phosphate => GTP + succinate + CoA [RHEA:22120]
  Cofactors: Mg(2+)
  Function: Succinyl-CoA synthetase functions in the citric acid cycle (TCA), coupling the hydrolysis of succinyl-CoA to the synthesis of either ATP or GTP and thus represents the only step of substrate-level phosphorylation in the TCA. The beta subunit provides nucleotide specificity of the enzyme and binds the substrate succinate, while the binding sites for coenzyme A and phosphate are found in the alpha subunit.
  Evidence for the pathway: by sequence model
